Relations of Homo sapiens RRN3 in Comparative Toxicogenomics Database, through Pathway Commons
This database curates links between chemicals and genes. Its gene-to-gene pairs are inferred by rule, often only because both genes are linked to the same chemical, so the cited papers may not show a direct effect.

RRN3 has its expression controlled by PPARA [PMID 19710929].
RRN3 has its state changed by AQP7 [PMID 11972053, 32406909]; AQP9 [PMID 11972053, 19341753, 32406909]; AS3MT [PMID 28537708, 32406909]; CTSL [PMID 23968587, 32406909]; GSTO1 [PMID 16930657, 32406909]; PNP [PMID 12928150, 19248796, 32406909]; SLCO1B1 [PMID 16479312, 32406909].
RRN3 is affected by 17beta-estradiol [PMID 27026707]; Arsenic [PMID 25304211]; FR900359 [PMID 37730182]; N(alpha)-methyl-L-tryptophan [PMID 31054353]; Resveratrol [PMID 23557933]; aflatoxin B1 [PMID 27153756]; arsenite(3-) [PMID 32406909]; benzo[a]pyrene [PMID 27901495]; butanal [PMID 26079696]; cadmium atom [PMID 35301059]; cisplatin [PMID 27392435]; copper(II) sulfate [PMID 19549813]; coumarin [PMID 35688186]; crocidolite asbestos [PMID 18687144]; dicrotophos [PMID 28302478]; methyl methanesulfonate [PMID 23649840]; paracetamol [PMID 26690555]; perfluorononanoic acid [PMID 32588087]; pirinixic acid [PMID 19710929]; sunitinib [PMID 31533062]; tert-butyl hydroperoxide [PMID 29432895]; valproic acid [PMID 25979313, 37505509].
RRN3 is in a complex with G3BP1.